Organisms with evidence: Pseudomonas putida
Source: MetaCyc

Steps:
1. benzoate + NADH + H+ + oxygen => 3,5-cyclohexadiene-1,2-diol-1-carboxylate + NAD+ (EC 1.14.12.10)
   enzyme: benzoate 1,2-dioxygenase [Pseudomonas putida], encoded by xylY (P23100) + xylX (P23099) + xylZ (P23101)
   enzyme: benzoate,NADH:oxygen oxidoreductase (1,2-hydroxylating), gene not recorded (protein benzoate 1,2-dioxygenase hydroxylase β subunit + benzoate 1,2-dioxygenase hydroxylase α subunit + benzoate 1,2-dioxygenase electron transfer subunit); cofactors: a [2Fe-2S] iron-sulfur cluster, FAD
   enzyme: benzoate,NADH:oxygen oxidoreductase (1,2-hydroxylating), encoded by benC, benA, benB
2. 3,5-cyclohexadiene-1,2-diol-1-carboxylate + NAD+ => catechol + CO2 + NADH (EC 1.3.1.25)
   enzyme: 1,6-dihydroxycyclohexa-2,4-diene-1-carboxylate dehydrogenase [Pseudomonas putida], encoded by xylL (P23102)
   enzyme: 1,2-dihyroxy-3,5-cyclohexadiene-1-carboxylate dehydrogenase [Pseudomonas putida], encoded by xylL (P23102)
   enzyme: (1R,6S)-1,6-dihydroxycyclohexa-2,4-diene-1-carboxylate:NAD+ oxidoreductase (decarboxylating), encoded by benD (Q0KAB0)

Genes (8): xylY, xylX, xylZ, benC, benA, benB, xylL, benD

Pathway name: benzoate degradation I (aerobic)

Identifier: PWY-2503
Pathway class: Benzoate Degradation
Part of: superpathway of aromatic compound degradation via 3-oxoadipate; toluene degradation IV (aerobic) (via catechol); superpathway of aerobic toluene degradation; meta cleavage pathway of aromatic compounds; superpathway of aromatic compound degradation via 2-hydroxypentadienoate; mandelate degradation to acetyl-CoA
Expected taxonomic range: Actinobacteria; Pseudomonadota
Key reactions: benzoate,NADH:oxygen oxidoreductase (1,2-hydroxylating)
